Reaction: S-adenosyl-L-homocysteine + Unknown = (S)-S-adenosyl-L-methionine + 2-methylmaleate
Not balanced or not checked.

The same reaction in each source database:
- SABIO-RK: S-Adenosyl-L-methionine + 2-Methylmaleate = Unknown + S-Adenosyl-L-homocysteine

Names: trans-aconitate 3-methyltransferase
EC numbers: 2.1.1.145 (trans-aconitate 3-methyltransferase)
Source identifiers: SABIO-RK 15142
MetaNetX MNXR172915
